MNXR118242: reaction in the MetaNetX namespace

Reaction: acetate (MNXM26) + S-(4-hydroxy-nonenal-3-yl)-L-cysteine (MNXM97282) = 4-hydroxy-2-nonenal-N-acetyl-L-cysteine (MNXM97409) + H2O (WATER)
Mass and charge balanced.
Compounds:
- acetate (MNXM26; chebi:30089), C2H3O2, charge -1, SMILES CC(=O)[O-]
- S-(4-hydroxy-nonenal-3-yl)-L-cysteine (MNXM97282; metacycM:CPD-14706), C12H23NO4S, charge 0, SMILES CCCCCC(O)C(CC=O)SC[C@H]([NH3+])C(=O)[O-]
- 4-hydroxy-2-nonenal-N-acetyl-L-cysteine (MNXM97409; metacycM:CPD-14707), C14H24NO5S, charge -1, SMILES CCCCCC(O)C(CC=O)SC[C@H](NC(C)=O)C(=O)[O-]
- H2O (WATER; mnx:WATER), H2O, charge 0, SMILES [H]O[H]
EC numbers: 3.5.1

The same reaction in each source database:
- MetaCyc RXN-13679: 4-hydroxy-2-nonenal-N-acetyl-L-cysteine + H2O => S-(4-hydroxy-nonenal-3-yl)-L-cysteine + acetate
- ModelSEED rxn48010: H2O + 2-acetamido-3-[(4-hydroxy-1-oxononan-3-yl)sulfanyl]propanoate = Acetate + 4-hydroxy-2-nonenal-[L-Cys] conjugate
